Candidate Homo sapiens genes, from OCR of the figure and alias matching: EIF4E, MTOR, RICTOR, RHEB, PDK1, TSC2, TSC1
Candidate Mus musculus genes, from OCR of the figure and alias matching: Eif4e, Mtor, Rictor, Rheb, Pdk1, Tsc2, Tsc1

Caption: 4E-BP: 4E-binding protein; Akt: Protein kinase B; eIF4E: Elongation initiation factor 4E; IRS: Insulin receptor substrate; mTOR: Mammalian target of rapamycin; PI3-K: Phosphatidylinositol 3-kinase; Raptor: Regulatory associated protein of TOR; Rheb: Ras homolog enriched in brain; Rictor: Rapamycin insensitive companion of TOR; S6K: P70 S6 kinase; TSC: Tuberous sclerosis complex.Reproduced with permission from [].
Paper: mTOR inhibitors in renal cell carcinoma. Chiara Battelli, et al. Therapy. ;8(4):359-367. PMC3164983, F1
Pathway figure: mTOR inhibitors in renal cell carcinoma
